Proteostasis network via the HSF1-SQSTM1 axis
HSF1 stress response pathway regulates autophagy receptor SQSTM1/p62-associated proteostasis. Yoshihisa Watanabe, et al. Autophagy. 2017;13(1):133-148. PMC5240838, F8

Schematic model of the proteostasis network via the HSF1-SQSTM1 axis. HSF1 is activated by the accumulation of harmful proteins, resulting in the induction of cytoprotective genes including HSPs. Moreover, phosphorylation of SQSTM1 by MTORC1, CSNK1, and TBK1 is also induced via activation of HSF1. Phosphorylated SQSTM1 accelerates inclusion formation and autophagic clearance of harmful proteins.

Possible Homo sapiens genes, matched automatically to the figure's text: HSF1, TBK1, SQSTM1
